Drug: Darunavir hydrate
KEGG drug D12637

Properties:
* Formula: C27H37N3O7S. xH2O

Efficacy:
* Antiviral, HIV protease inhibitor

Targets:
* HIV protease

Pathways of the targets:
* Viral genome structure (ko03230)
* Viral life cycle - HIV-1 (ko03250)
* Virion - Human immunodeficiency virus (ko03260)

Metabolism:
* Enzyme: CYP3A4

Interactions:
* CYP inhibition: CYP3A4

Class:
* Antiviral
* DG03107  Anti-HIV agent
* DG01647  HIV protease inhibitor
* Metabolizing enzyme substrate
* DG01633  CYP3A/CYP3A4 substrate
* DG02913  CYP3A4 substrate
* Metabolizing enzyme inhibitor
* DG02852  CYP3A/CYP3A4 inhibitor
* DG01522  CYP3A4 inhibitor

Classification:
* Anatomical Therapeutic Chemical (ATC) classification > J ANTIINFECTIVES FOR SYSTEMIC USE > J05 ANTIVIRALS FOR SYSTEMIC USE > J05A DIRECT ACTING ANTIVIRALS > J05AE Protease inhibitors > J05AE10 Darunavir
* Drug groups > Antiviral > DG03107  Anti-HIV agent > DG01647  HIV protease inhibitor > DG00659  Darunavir
* Drug groups > Metabolizing enzyme substrate > DG01633  CYP3A/CYP3A4 substrate > DG02913  CYP3A4 substrate > DG00659  Darunavir
* Drug groups > Metabolizing enzyme inhibitor > DG02852  CYP3A/CYP3A4 inhibitor > DG01522  CYP3A4 inhibitor > DG00659  Darunavir
* Drug classes > Antiviral > DG03107  Anti-HIV agent
* Drug metabolizing enzymes and transporters [br08309.html] > Drug metabolizing enzymes

Comment:
* ATC code: J05AE10
* Chemical structure group: DG00659
* Product (DG00659): D03656<US> D06478<JP/US> D12637<US> D12752<US>

Cross-references:
* CAS: 635728-40-4
* PubChem: 497621050
